Intracellular Signalling Through LHCGR Receptor and Luteinizing Hormone/Choriogonadotropin
Source: PathBank, through Pathway Commons. Organism: Homo sapiens.
Pathway Commons derived these pairs by rule from the database's reactions. Any PMIDs belong to those reactions, and may not test the pair.

Relations between its molecules:
ADCY2 changes the state of PRKAR1A, PRKAR1B, PRKAR2A, PRKAR2B [PMID 1677768, 2001286, 2114169, 3104109, 6328915, 7589461 and 23 more].
GNAS changes the state of PRKAR1A, PRKAR1B [PMID 1677768, 2001286, 2114169, 3104109, 6328915, 7589461 and 26 more]; PRKAR2A, PRKAR2B [PMID 1677768, 2001286, 2114169, 3104109, 6328915, 7589461 and 23 more].
LHCGR changes the state of CGA, LHB.
LHCGR controls transport of CGA, LHB.
ATP is consumed under control of ADCY2 [PMID 7814360, 12834807, 14734786]; GNAS.
ATP is used to produce 3',5'-cyclic AMP [PMID 6285339, 7814360, 12724328, 12834807, 14734786, 15521361]; diphosphate(4-).
ADCY2 controls production of 3',5'-cyclic AMP [PMID 7814360, 12834807, 14734786]; diphosphate(4-).
GNAS controls production of 3',5'-cyclic AMP [PMID 11895442, 12724320, 15598656]; diphosphate(4-).
Each of PPP1CA, PRKACB controls production of phosphate(3-).
PRKACB controls transport of the chemical 3',5'-cyclic AMP.
Found in complexes with one another: GNAS, GNB1, GNGT1 [PMID 9739091, 15782186, 25733868].

Genes (13): ADCY2, CGA, GNAS, GNB1, GNGT1, LHB, LHCGR, PPP1CA, PRKACB, PRKAR1A, PRKAR1B, PRKAR2A, PRKAR2B
Small molecules (4): 3',5'-cyclic AMP; ATP; diphosphate(4-); phosphate(3-)